Category: PI3K-Akt signaling pathway; Wnt signaling pathway
Organism: Homo sapiens
Source: CPAD, pathway category

Members (7):
1. BSG, IL17B, NEFH, SLC2A1, SLC9A9, ST6GAL1, TLR4